# Transferred to 2.3.3.11
EC 4.1.3.9
Class: Lyases > Carbon-carbon lyases > Oxo-acid-lyases

Comment:
* Transferred entry: 2-hydroxyglutarate synthase. Now EC 2.3.3.11, 2-hydroxyglutarate synthase

History:
* EC 4.1.3.9 created 1965, deleted 2002
